Candidate Homo sapiens genes, from OCR of the figure and alias matching: VEGFC, VEGFB, PGF, STAT3, VEGFD, IL6, VEGFA

Caption: Proposed mechanism of Th17 cell polarization by inhalation of allergen contaminated with endotoxin (lipopolysaccharide). At high levels, lipopolysaccharide (LPS) induces VEGF production by airway structural cells, such as epithelial cells, macrophages or NK cells. Immature dendritic cells (DCs) uptake allergens, and then migrate to draining lymph nodes (DLN). During allergen uptake by DCs, VEGF (produced by high-level LPS) induces DC maturation and expression of costimulatory molecules via the VEGFR1-dependent pathway. IL-6 expression in DCs is also upregulated by VEGF via the VEGFR2-dependent pathway. In DLN, mature DCs induce proliferation of naïve T cells (T cell priming), which subsequently differentiate into Th17 cells, via IL-6 and the STAT3 signaling pathway.
Paper: Immunopathogenesis of Allergic Asthma: More Than the Th2 Hypothesis. You-Me Kim, et al. Allergy Asthma Immunol Res. 2013 Jul;5(4):189-196. PMC3695232, Fig. 4
Pathway figure: Proposed mechanism of Th17 cell polarization by inhalation of allergen contaminated with endotoxin (lipopolysaccharide)
